Organism: Homo sapiens

Ligands in cell-cell communication lists:
1. Sphingosine 1-phosphate: listed by MEBOCOST, MetaLinksDB; metabolite receptor; metabolite activation
2. (-)-Morphine: listed by MetaLinksDB; metabolite binding; score 382
3. 2-Arachidonyl Glycerol ether: listed by MetaLinksDB; metabolite binding; score 267; score 205
4. Acetaldehyde: listed by MetaLinksDB; metabolite binding; score 322
5. Adenosine: listed by MetaLinksDB; metabolite binding; score 237
6. Alfentanil: listed by MetaLinksDB; metabolite binding; score 273
7. Amitriptyline: listed by MetaLinksDB; metabolite binding; score 286
8. Amoxapine: listed by MetaLinksDB; metabolite binding; score 214
9. Amphetamine: listed by MetaLinksDB; metabolite binding; score 275
10. Anandamide: listed by MetaLinksDB; metabolite binding; score 211
11. Carvedilol: listed by MetaLinksDB; metabolite binding; score 274
12. Chlorpromazine: listed by MetaLinksDB; metabolite binding; score 267
13. Ciprofloxacin: listed by MetaLinksDB; metabolite binding; score 282
14. Clenbuterol: listed by MetaLinksDB; metabolite binding; score 276
15. Cyclohexylamine: listed by MetaLinksDB; metabolite binding; score 307
16. D-Mannose: listed by MetaLinksDB; metabolite binding; score 322
17. Desipramine: listed by MetaLinksDB; metabolite binding; score 280
18. Dopamine: listed by MetaLinksDB; metabolite binding; score 334
19. Glycine: listed by MetaLinksDB; metabolite binding; score 283
20. Histamine: listed by MetaLinksDB; metabolite binding; score 374; metabolite activation
21. Norepinephrine: listed by MetaLinksDB; metabolite binding; score 249
22. Nortriptyline: listed by MetaLinksDB; metabolite binding; score 286
23. Oxymetazoline: listed by MetaLinksDB; metabolite binding; score 270
24. PA(16:0/16:0): listed by MetaLinksDB; metabolite binding; score 322
25. PE(16:0/16:0): listed by MetaLinksDB; metabolite binding; score 322
26. Palmitic acid: listed by MetaLinksDB; metabolite binding; score 467; metabolite activation
27. Polyoxyethylene 40 monostearate: listed by MetaLinksDB; metabolite binding; score 287
28. Prazosin: listed by MetaLinksDB; metabolite binding; score 366
29. Prostaglandin E1: listed by MetaLinksDB; metabolite binding; score 271
30. Prostaglandin E2: listed by MetaLinksDB; metabolite binding; score 309
31. Retinal: listed by MetaLinksDB; metabolite binding; score 322
32. Serotonin: listed by MetaLinksDB; metabolite binding; score 310
33. Sphinganine 1-phosphate: listed by MetaLinksDB; metabolite activation
34. Tamsulosin: listed by MetaLinksDB; metabolite binding; score 325
35. Thioproperazine: listed by MetaLinksDB; metabolite binding; score 275
36. Thymidine: listed by MetaLinksDB; metabolite binding; score 205
37. Trazodone: listed by MetaLinksDB; metabolite binding; score 209
38. Trehalose: listed by MetaLinksDB; metabolite binding; score 322
39. Valsartan: listed by MetaLinksDB; metabolite binding; score 417; metabolite activation
40. beta-Ionone: listed by MetaLinksDB; metabolite binding; score 322

Receptor: GPR63
Protein name: Probable G protein-coupled receptor 63